Nortriptyline
Homo sapiens, Comparative Toxicogenomics Database, MeSH D009661

Nortriptyline results in increased metabolism of protein:
- CYP1A2, CYP2D6, CYP3A4, CYP3A5 (PMID 18359012)

Nortriptyline results in decreased activity of protein:
- ABCB4 (PMID 28437613)
- CYP2C8 (PMID 15304522)

Nortriptyline results in increased activity of protein:
- CASP3, CASP7 (PMID 22700542)

Nortriptyline affects the expression of protein:
- PF4, PPBP (PMID 10770450)

Nortriptyline results in decreased expression of protein:
- HTR2C (PMID 8131152)

Interactions in context:
- ABCB1 exon SNP affects the susceptibility to Nortriptyline (PMID 12082591)
- Palmitic Acid promotes the reaction [Nortriptyline results in increased activity of CASP3 protein] (PMID 22700542)
- Palmitic Acid promotes the reaction [Nortriptyline results in increased activity of CASP7 protein] (PMID 22700542)
- Torsemide inhibits the reaction [Nortriptyline results in decreased activity of CYP2C8 protein] (PMID 15304522)
- CYP2D6 gene mutant form results in decreased susceptibility to Nortriptyline (PMID 11673748)
- CYP2D6 protein results in increased hydroxylation of Nortriptyline (PMID 17470523)
- Paroxetine inhibits the reaction [CYP2D6 gene mutant form results in decreased susceptibility to Nortriptyline] (PMID 11673748)
- GNB3 gene polymorphism results in decreased susceptibility to Nortriptyline (PMID 14604448)
- GNB3 protein results in increased susceptibility to Nortriptyline (PMID 14604448)
- [IL6 protein co-treated with IL1A protein co-treated with TNF protein co-treated with lipopolysaccharide, Escherichia coli O111 B4] results in increased susceptibility to Nortriptyline (PMID 19362101)
- Nortriptyline inhibits the reaction [KCNH2 protein results in increased transport of Thallium] (PMID 21158687)
- Nortriptyline inhibits the reaction [SLC22A2 protein results in increased uptake of 4-(4-dimethylaminostyryl)-1-methylpyridinium] (PMID 21599003)
- SLC6A2 gene polymorphism affects the susceptibility to Nortriptyline (PMID 17018806)
- SLC6A4 gene polymorphism results in decreased susceptibility to Nortriptyline (PMID 14604448)
- SLC6A4 polymorphism affects the susceptibility to Nortriptyline (PMID 21658141)
- SLC6A4 promoter polymorphism affects the susceptibility to Nortriptyline (PMID 17018806)
- SLC6A4 protein results in increased susceptibility to Nortriptyline (PMID 14604448)

Effects on cell and tissue processes:
- Nortriptyline results in decreased regulation of blood pressure, in Blood Vessels (PMID 7804386)
- Nortriptyline results in increased regulation of heart rate, in Heart (PMID 7804386)
